ANGPTL8 (Homo sapiens): relations recorded in Comparative Toxicogenomics Database
Pathway Commons computed the links between genes from records about chemicals. Many just mean that two genes share a chemical or a treatment in the cited papers.

ANGPTL8 controls expression of SQSTM1 [PMID 24262987].
ANGPTL8 has its expression controlled by THRA [PMID 24262987]; THRB [PMID 24262987].
ANGPTL8 has its state changed by DIO1 [PMID 16131326, 16935842, 17105838, 21565810, 23397585, 24262987]; DIO2 [PMID 23397585, 24262987, 26004626]; DIO3 [PMID 23397585, 24262987]; THRA [PMID 24262987].
ANGPTL8 is affected by 2,3,7,8-tetrachlorodibenzodioxine [PMID 21632981]; 3,3',5-triiodo-L-thyronine [PMID 24262987]; N-Nitrosopyrrolidine [PMID 32234424]; N-nitrosodiethylamine [PMID 21527772]; O-methyleugenol [PMID 32234424]; aflatoxin B1 [PMID 21632981, 21641981, 27153756, 30157460, 32234424]; ammonium chloride [PMID 24262987]; benzo[a]pyrene [PMID 21632981, 26238291, 32234424]; bisphenol F [PMID 31601247]; chloroquine [PMID 24262987]; copper(II) sulfate [PMID 19549813]; cyclosporin A [PMID 21632981, 25562108]; fulvestrant [PMID 31601247]; pentanal [PMID 26079696]; quercetin [PMID 21632981]; quinolin-8-ol [PMID 21632981]; sodium arsenite [PMID 29301061]; tris(2-butoxyethyl) phosphate [PMID 29024780]; urethane [PMID 28818685]; valproic acid [PMID 29154799].
ANGPTL8 is in a complex with PLIN3.